Type: small molecule
Organism: Homo sapiens

Targets:
- [this small molecule] up-regulates the quantity of UDP-alpha-D-glucose(2-) (chemical) as its precursor. PMID 8631325

Regulator: UTP(4-)
Identifier: CHEBI:46398